Organism: Aspergillus terreus (strain NIH 2624 / FGSC A1156)

Member: Beta-mannosidase A, gene mndA, UniProt Q0CI48, EC 3.2.1.25
  Hydrolysis of terminal, non-reducing beta-D-mannose residues in beta-D-mannosides.
  Location: Secreted
Member: Beta-mannosidase B, gene mndB, UniProt Q0CCA0, EC 3.2.1.25
  Hydrolysis of terminal, non-reducing beta-D-mannose residues in beta-D-mannosides.

Pathway: N-glycan degradation (glycan metabolism) in Aspergillus terreus (strain NIH 2624 / FGSC A1156).
